00627 - Aminobenzoate degradation in Parageobacillus thermoglucosidasius
Subsystem of Parageobacillus thermoglucosidasius NCIMB 11955 genome-scale model (BioModels BIOMD0000001084), a genome-scale metabolic model of Parageobacillus thermoglucosidasius. It holds 13 reactions and 9 genes.

- Water + Acetyl phosphate → Acetate + 2 H+ + Orthophosphate in the cytosol. Acetyl phosphate phosphohydrolase (EC 3.6.1.7), encoded by RTMO00593.
- 3-Cresol + NADPH + Oxygen + H+ → Water + NADP+ + 2,3-Dihydroxytoluene in the cytosol. 3-Cresol,NADPH:oxogen oxidoreductase (2-hydroxylating) (EC 1.14.13.7), encoded by RTMO01898.
- (S)-3-Hydroxydodecanoyl-CoA ⇌ Water + 2-trans-Dodecenoyl-CoA in the cytosol. (S)-3-Hydroxydodecanoyl-CoA hydro-lyase (EC 4.2.1.17, 4.2.1.74), encoded by RTMO02614 or RTMO02615 or RTMO02306 or RTMO01440.
- (2S,3S)-3-Hydroxy-2-methylbutanoyl-CoA → Water + 2-Methylbut-2-enoyl-CoA in the cytosol. (2S,3S)-3-Hydroxy-2-methylbutanoyl-CoA hydro-liase (EC 4.2.1.17), encoded by RTMO02614 or RTMO02615 or RTMO02306 or RTMO01440.
- (S)-3-Hydroxyhexadecanoyl-CoA ⇌ Water + trans-Hexadec-2-enoyl-CoA in the cytosol. (S)-3-Hydroxyhexadecanoyl-CoA hydro-lyase (EC 4.2.1.17, 4.2.1.74), encoded by RTMO01440 or RTMO02306 or RTMO02614 or RTMO02615.
- (S)-3-Hydroxytetradecanoyl-CoA ⇌ Water + trans-Tetradec-2-enoyl-CoA in the cytosol. (S)-3-Hydroxytetradecanoyl-CoA hydro-lyase (EC 4.2.1.17, 4.2.1.74), encoded by RTMO02614 or RTMO01440 or RTMO02306 or RTMO02615.
- (S)-Hydroxydecanoyl-CoA + 3 H+ ⇌ trans-Dec-2-enoyl-CoA + Water in the cytosol. (S)-Hydroxydecanoyl-CoA hydro-lyase (EC 4.2.1.17, 4.2.1.74), encoded by RTMO02306 or RTMO01440 or RTMO02614 or RTMO02615.
- (S)-Hydroxyoctanoyl-CoA ⇌ Water + trans-Oct-2-enoyl-CoA in the cytosol. (S)-Hydroxyoctanoyl-CoA hydro-lyase (EC 4.2.1.17, 4.2.1.74), encoded by RTMO02614 or RTMO02306 or RTMO02615 or RTMO01440.
- (S)-Hydroxyhexanoyl-CoA ⇌ Water + trans-Hex-2-enoyl-CoA in the cytosol. (S)-Hydroxyhexanoyl-CoA hydro-lyase (EC 4.2.1.17, 4.2.1.74), encoded by RTMO01440 or RTMO02614 or RTMO02306 or RTMO02615.
- (S)-3-Hydroxybutanoyl-CoA ⇌ Water + Crotonoyl-CoA in the cytosol. (S)-3-hydroxybutanoyl-CoA hydro-lyase (EC 4.2.1.17), encoded by RTMO05997.
- Water + Crotonoyl-CoA + 3 H+ → 3-Hydroxybutanoyl-CoA in the cytosol. enoyl-CoA hydratase (EC 4.2.1.17), encoded by RTMO02614 or RTMO01440 or RTMO02615 or RTMO02306.
- p-Benzenediol + NADPH + Oxygen + H+ → Water + NADP+ + hydroxyquinol in the cytosol. Phenol hydratase (EC 1.14.13.7), encoded by RTMO06188.
- NADPH + Salicyl + Oxygen + H+ → Water + NADP+ + 2,3-dihydroxybenzyl alcohol in the cytosol. Phenol hydratase (EC 1.14.13.7), encoded by RTMO06191.

Genes: RTMO00593, RTMO01898, RTMO02614, RTMO02615, RTMO02306, RTMO01440, RTMO05997, RTMO06188, RTMO06191